MNXR123267: RXN0-5419.c

Reaction: S-adenosyl-L-homocysteine (MNXM1102167) + a methylated ribosomal protein L11 (MNXM19334) = S-adenosyl-L-methionine (MNXM1363767) + a non-methylated ribosomal protein L11 (MNXM19931)
Not balanced or not checked.

The same reaction in each source database:
- MetaCyc RXN0-5419: S-adenosyl-L-methionine + a non-methylated ribosomal protein L11 => a methylated ribosomal protein L11 + S-adenosyl-L-homocysteine
- ModelSEED rxn26344 (RXN0-5419.c): S-Adenosyl-L-methionine + Nonmethylated-Ribosomal-Protein-L11s = S-Adenosyl-homocysteine + Methylated-Ribosomal-Protein-L11s
